Organism: Homo sapiens

Regulation collected from pathway and interaction resources:
Signalling regulators without a cited paper, each activates [this gene product]: CDK4, CDK7 [Wang]
Binding partners, no direction known: CCND1 [HPRD, Lit-BM-17, SPIKE; PMID 15232106, 17145710]; CDKN2A [HPRD, Lit-BM-17, SPIKE; PMID 15232106, 17145710]; CDKN2A [HPRD, Lit-BM-17, SPIKE; PMID 15232106, 17145710]; MCM10 [HPRD, Lit-BM-17, SPIKE; PMID 15232106, 16189514]; MCM2 [HPRD, SPIKE, Wang; PMID 12614612, 16189514]; MCM3 [HPRD, Lit-BM-17, SPIKE, Wang; PMID 12614612, 15232106, 16189514]; MCM7 [HPRD, Lit-BM-17, SPIKE, Wang; PMID 15232106, 16189514]; ORC1 [HINT, SPIKE, Wang; PMID 16549788, 17716973, 26496610, 28112645, 32808929, 33298899, 16189514]; ORC2 [BioGRID, HINT, HPRD, IntAct, Lit-BM-17, SPIKE, Wang; PMID 9353276, 11323433, 16549788, 17716973, 31467278, 32808929, 33298899, 15232106, 11395502, 12004060, 15910003, 20850016, 16189514]; ORC3 [HINT, HPRD, Lit-BM-17, SPIKE, Wang; PMID 11323433, 17716973, 28112645, 32808929, 33298899, 11395502, 15232106, 10402192, 15910003, 17145710]; ORC5 [HINT, HPRD, Lit-BM-17, SPIKE, Wang; PMID 17716973, 28112645, 32808929, 33298899, 15232106, 11395502, 9765232, 17145710]; ORC6 [DIP, HINT, HPRD, IntAct, Lit-BM-17, SPIKE, Wang; PMID 18234858, 15232106, 12614612, 15910003, 17145710]

Intercellular roles and location: intracellular

Target: ORC4
Identifier: O43929
Protein name: Origin recognition complex subunit 4